# GRM1 mutation
KEGG variant 2911v1, Homo sapiens
Type: Gain of function
Gene: GRM1  metabotropic glutamate receptor 1 isoform alpha precursor

Variations
- mutations; OmimVar: 604473

Networks
- Spinocerebellar ataxia (nt06462)
- Pathways of neurodegeneration (nt06466)
- Calcium signaling (nt06528)
- Neuroactive ligand signaling (nt06544)

Diseases
- Spinocerebellar ataxia (SCA) (H00063)
- Autosomal recessive spinocerebellar ataxias (H01891)

References
- Watson LM et al. Dominant Mutations in GRM1 Cause Spinocerebellar Ataxia Type 44. Am J Hum Genet 101:451-458 (2017) PMID:28886343
